dopamine + S-adenosyl-L-methionine = 3-methoxytyramine + S-adenosyl-L-homocysteine + H(+)
Rhea reaction RHEA:72255

Left side:
- dopamine [dopaminium(1+)]: CHEBI:59905; formula C8H12NO2, charge 1; SMILES [NH3+]CCc1ccc(O)c(O)c1
- S-adenosyl-L-methionine [S-adenosyl-L-methionine zwitterion]: CHEBI:59789; formula C15H23N6O5S, charge 1; SMILES C[S+](CC[C@H]([NH3+])C(=O)[O-])C[C@H]1O[C@@H](n2cnc3c(N)ncnc32)[C@H](O)[C@@H]1O
Right side:
- 3-methoxytyramine [3-methoxytyraminium]: CHEBI:192089; formula C9H14NO2, charge 1; SMILES COc1cc(CC[NH3+])ccc1O
- S-adenosyl-L-homocysteine [S-adenosyl-L-homocysteine zwitterion]: CHEBI:57856; formula C14H20N6O5S, charge 0; SMILES Nc1ncnc2c1ncn2[C@@H]1O[C@H](CSCC[C@H]([NH3+])C(=O)[O-])[C@@H](O)[C@H]1O
- H(+) [hydron]: CHEBI:15378; formula H, charge 1; SMILES [H+]
Reaction SMILES (left to right): [NH3+]CCC1=CC=C(O)C(O)=C1.C[S+](CC[C@H]([NH3+])C(=O)[O-])C[C@H]1O[C@@H](N2C=NC3=C2N=CN=C3N)[C@H](O)[C@@H]1O>>COC1=CC(CC[NH3+])=CC=C1O.NC1=NC=NC2=C1N=CN2[C@@H]1O[C@H](CSCC[C@H]([NH3+])C(=O)[O-])[C@@H](O)[C@H]1O.[H+]
Status: approved, chemically balanced.
Gene Ontology function: GO:0016206 catechol O-methyltransferase activity
Cross-references: Reactome R-HSA-379387.7; Reactome R-HSA-8955010.3; MetaCyc RXN6666-7; KEGG R04301
Specific form of: a catechol + S-adenosyl-L-methionine = a guaiacol + S-adenosyl-L-homocysteine + H(+) (RHEA:17877)

Enzymes curated in Swiss-Prot (3 proteins, 1 organisms):
- Lophophora williamsii (Peyote) (Echinocactus williamsii): OMT5, O-methyltransferase 5 (A0AA51VIM4; physiological direction left-to-right; experimental; PMID:37675639, PMID:38835170); OMT13, O-methyltransferase 13 (A0AA51VKJ3; physiological direction left-to-right; experimental; PMID:37675639); OMT1, O-methyltransferase 1 (P0DXJ9; physiological direction left-to-right; experimental; PMID:38835170)

Literature: PMID:7703232, PMID:37675639, PMID:38835170
